Increased, secretion of GnRH from hypothalamus leads to Increased, secrection of FSH from anterior pituitary
Key event relationship 1088, AOP-Wiki
Upstream event: Increased, secretion of GnRH from hypothalamus
Downstream event: Increased, secrection of FSH from anterior pituitary

Part of:
- Antiestrogen activity leading to ovarian adenomas and granular cell tumors in the mouse (AOP 165)